SFPQ (splicing factor proline and glutamine rich)
Homo sapiens, TRRUST v2

Content: regulatory links found by sentence-based text mining and checked by hand

Repressed targets (3):
- STAT6 (signal transducer and activator of transcription 6): PMID 21106524
- ADARB2 (adenosine deaminase RNA specific B2 (inactive)): PMID 24173718
- CXCL8 (C-X-C motif chemokine ligand 8): PMID 24507715

Targets, direction not stated (3):
- DNAAF4 (dynein axonemal assembly factor 4): PMID 18445785
- NEAT1 (nuclear paraspeckle assembly transcript 1): PMID 24507715
- TH (tyrosine hydroxylase): PMID 16731528
